OPTC (opticin)
Signalling relations curated in SPIKE. Organism: Homo sapiens.

Interacts with: AHSA1 [PMID 17474147]; CRK [PMID 17474147]